Reaction: L-histidinol:NAD+ oxidoreductase
KEGG reaction R03012

[Equation]
L-Histidinol + NAD+ <=> L-Histidinal + NADH + H+

[Compounds]
* NAD+ (C00003, C21H28N7O14P2)
* NADH (C00004, C21H29N7O14P2)
* H+ (C00080, H)
* L-Histidinol (C00860, C6H11N3O)
* L-Histidinal (C01929, C6H9N3O)

[Substrate-product pairs]
* NAD+ / NADH (RC00001)
* L-Histidinol / L-Histidinal (RC00099)

[Pathways]
* Histidine metabolism (map00340)
* Metabolic pathways (map01100)
* Biosynthesis of secondary metabolites (map01110)

[Modules]
* Histidine biosynthesis, PRPP => histidine (M00026)

[Enzymes]
* histidinol dehydrogenase (EC 1.1.1.23)

[Orthologs]
* histidinol dehydrogenase (hisD, K00013): Arabidopsis HDH; E. coli hisD
* phosphoribosyl-ATP pyrophosphohydrolase / phosphoribosyl-AMP cyclohydrolase / histidinol dehydrogenase (HIS4, K14152): budding yeast HIS4

[Comment]
* the first step of two-step reaction (see R01158, R03012+R01163)
* subsequently R01163

[Cross-references]
* RHEA: 33802
